Glycogen biosynthesis in Nitrobacter hamburgensis (strain DSM 10229 / NCIMB 13809 / X14)

Class: Glycan biosynthesis

Member: 1,4-alpha-glucan branching enzyme GlgB, gene glgB (Nham_1464), UniProt Q1QNB1, EC 2.4.1.18
  Transfers a segment of a (1->4)-alpha-D-glucan chain to a primary hydroxy group in a similar glucan chain.
  Function: Catalyzes the formation of the alpha-1,6-glucosidic linkages in glycogen by scission of a 1,4-alpha-linked oligosaccharide from growing alpha-1,4-glucan chains and the subsequent attachment of the oligosaccharide to the alpha-1,6 position.
  Evidence for the pathway: by sequence model
